A compound

[Properties]
Formula: C17H19ClN2S. HCl
Exact mass: 354.0724
Mol weight: 355.32

Name of this compound: Chlorpromazine hydrochloride
KEGG compound C07952
Also called: Chloropromazine monohydrochloride

[Comment]
Same as: D00789

[Cross-references]
CAS: 69-09-0
PubChem: 10153
NIKKAJI: J237.634B
